Serotonin 5-HT3 Receptor-Mediated Vomiting Occurs via the Activation of Ca2+/CaMKII-Dependent ERK1/2 Signaling in the Least Shrew (Cryptotis parva)
Serotonin 5-HT3 Receptor-Mediated Vomiting Occurs via the Activation of Ca2+/CaMKII-Dependent ERK1/2 Signaling in the Least Shrew (Cryptotis parva). Weixia Zhong, et al. PLoS One. 2014;9(8):e104718. PMC4133232, F10

5-HT3R stimulation by the selective agonist 2-Me-5-HT causes an influx of extracellular Ca2+ through 5-HT3Rs/L-type Ca2+ ion channels which increases the free cytoplasmic concentration of Ca2+, thereby promoting Ca2+ release via calcium-induced calcium release (CICR) from the endoplasmic reticulum stores through ryanodine receptors (RyRs). This elevation in cellular Ca2+ level initiates attachment of calmodulin (CaM) with the 5-HT3R, and leads to CaMKIIα activation and subsequent ERK1/2 signaling. The 5-HT3R antagonist palonosetron(1), the L-type Ca2+ channel blocker amlodipine(2), the RyR blocker dantrolene(3), the CaMKII inhibitor KN93(4), and the ERK inhibitor PD98059(5), respectively exhibit anti-emetic efficacy against 2-Me-5-HT-induced vomiting. These findings demonstrate that the 2-Me-5-HT-induced emesis is regulated by 5-HT3R-mediated Ca2+/CaMKII-dependent ERK signaling pathway.
